EC 2.4.1.309: UDP-Gal:alpha-L-Fuc-1,2-beta-Gal-1,3-alpha-GalNAc-1,3-alpha-GalNAc-diphosphoundecaprenol alpha-1,3-galactosyltransferase (BRENDA)
Reaction: UDP-alpha-D-galactose + alpha-L-Fuc-(1->2)-beta-D-Gal-(1->3)-alpha-D-GalNAc-(1->3)-alpha-D-GalNAc-diphospho-ditrans,octacis-undecaprenol = UDP + alpha-D-Gal-(1->3)-(alpha-L-Fuc-(1->2))-beta-D-Gal-(1->3)-alpha-D-GalNAc-(1->3)-alpha-D-GalNAc-diphospho-ditrans,octacis-undecaprenol
Class: Transferases > Glycosyltransferases > Hexosyltransferases
Synonyms: WbnI
BRENDA pathways: O-antigen biosynthesis
MetaCyc pathways: Escherichia coli serotype O:86 O antigen biosynthesis

Protein:
- Escherichia coli, Escherichia coli O86 [Yi 2006]
- wbnI (Q5JBG6); Escherichia coli, Escherichia coli O86, Escherichia coli O86:B7 [Yi 2005, Woodward 2010]

Natural substrates and products:
- the enzyme is involved in the the biosynthesis of the O-polysaccharide repeating unit of Escherichia coli serotype O86; Escherichia coli, Escherichia coli O86 [Yi 2006]
- UDP-alpha-D-galactose + alpha-L-Fuc-(1->2)-beta-D-Gal-(1->3)-alpha-D-GalNAc-(1->3)-alpha-D-GalNAc-diphospho-ditrans,octacis-undecaprenol -> UDP + alpha-D-Gal-(1->3)-(alpha-L-Fuc-(1->2))-beta-D-Gal-(1->3)-alpha-D-GalNAc-(1->3)-alpha-D-GalNAc-diphospho-ditrans,octacis-undecaprenol (biosynthesis of the O-polysaccharide is initiated with sequential assembly of repeating units on the cytoplasmic face of the inner membrane by glycosyltransferases WbnH, WbnJ, WbnK and WbnI. The enzyme is involved in the the biosynthesis of the O-polysaccharide repeating unit of Escherichia coli serotype O86); Escherichia coli, Escherichia coli O86:B7 [Woodward 2010]

Substrates and products:
- WbnI prefers terminal fucosylated sugar structures to nonfucosylated ones; Escherichia coli, Escherichia coli O86 [Yi 2005]
- UDP-alpha-D-galactose + alpha-L-Fuc-(1->2)-beta-D-Gal-(1->3)-alpha-D-GalNAc-OMe -> UDP + alpha-D-Gal-(1->3)-[alpha-L-Fuc-(1->2)]-beta-D-Gal-(1->3)-alpha-D-GalNAc-OMe; Escherichia coli, Escherichia coli O86 [Yi 2005]
- UDP-alpha-D-galactose + alpha-L-Fuc-(1->2)-beta-D-Gal-OMe -> ? (30% of the activity compared to alpha-L-Fuc-(1->2)-beta-D-Gal-(1->3)-alpha-D-GalNAc-OMe); Escherichia coli, Escherichia coli O86 [Yi 2005]
- UDP-alpha-D-galactose + beta-D-Gal-(1->3)-alpha-D-GalNAc-OMe -> alpha-D-Gal-(1->3)-beta-D-Gal-(1->3)-alpha-D-GalNAc-OMe (12% of the activity compared to alpha-L-Fuc-(1->2)-beta-D-Gal-(1->3)-alpha-D-GalNAc-OMe); Escherichia coli, Escherichia coli O86 [Yi 2005]

Function:
- malfunction (wbnI gene is replaced by a chloramphenicol acetyltransferase gene using the RED recombination system of phage lambda. Inactivated the wbnI gene shows that the mutant strain produces a different polysaccharide without the a-(1->3)-linked Galp side chain. The yield of the polysaccharide is substantially lower than the one produced by the wild-type strain); Escherichia coli [Yi 2006]
- physiological function (the enzyme is involved in the the biosynthesis of the O-polysaccharide repeating unit of Escherichia coli serotype O86); Escherichia coli [Woodward 2010]

Localisation:
- inner membrane; Escherichia coli [Woodward 2010]

pH optimum:
- 7 (assay at); Escherichia coli [Woodward 2010]

Temperature optimum:
- 22 °C (assay at); Escherichia coli [Woodward 2010]

Cloning:
- expressed in Escherichia coli as a GST-tagged fusion protein; Escherichia coli [Yi 2005]

Application:
- synthesis (stepwise enzymatic synthesis of human blood group B antigen tetrasaccharide. Biosynthetic pathway of B antigen is the same in Escherichia coli O86 as in humans, thus providing an attractive way of synthesizing blood group B antigen with microbial glycosyltransferases); Escherichia coli [Yi 2005]

Names used:
- WbnI; Escherichia coli [Yi 2006, Yi 2005, Woodward 2010]

References:
[Yi 2006] Yi, W.; Zhu, L.; Guo, H.; Li, M.; Li, J.; Wang, P.G. Formation of a new O-polysaccharide in Escherichia coli O86 via disruption of a glycosyltransferase gene involved in O-unit assembly (2006), Carbohydr. Res., 341, 2254-2260.
[Yi 2005] Yi, W.; Shao, J.; Zhu, L.; Li, M.; Singh, M.; Lu, Y.; Lin, S.; Li, H.; Ryu, K.; Shen, J.; Guo, H.; Yao, Q.; Bush, C.A.; Wang, P.G. Escherichia coli O86 O-antigen biosynthetic gene cluster and stepwise enzymatic synthesis of human blood group B antigen tetrasaccharide (2005), J. Am. Chem. Soc., 127, 2040-2041.
[Woodward 2010] Woodward, R.; Yi, W.; Li, L.; Zhao, G.; Eguchi, H.; Sridhar, P.R.; Guo, H.; Song, J.K.; Motari, E.; Cai, L.; Kelleher, P.; Liu, X.; Han, W.; Zhang, W.; Ding, Y.; Li, M.; Wang, P.G. In vitro bacterial polysaccharide biosynthesis: defining the functions of Wzy and Wzz (2010), Nat. Chem. Biol., 6, 418-423.